PTCD3: innate immunity interactions
Curated in InnateDB. Organism: Homo sapiens.

SUZ12 interacts with PTCD3 (physical association). anti bait coimmunoprecipitation, epithelial cell, prostate gland, PMID 24457600; affinity chromatography technology, PMID 24457600
ZC3H3 interacts with PTCD3 (physical association). anti bait coimmunoprecipitation, epithelial cell, embryonic kidney cell line, PMID 26186194
ZNF707 interacts with PTCD3 (physical association). anti tag coimmunoprecipitation, epithelial cell, embryonic kidney cell line, PMID 26186194